Triacylglycerol to cholesteryl ester pathway in the liver
Genetically personalised organ-specific metabolic models in health and disease. Carles Foguet, et al. Nat Commun. 2022;13:7356. PMC9708841, F4

Fluxes through reactions of the pathway are negatively associated with triacylglycerol levels in LDL and HDL and positively associated with the percentage of cholesteryl esters in HDL. Fluxes through reactions disrupting the pathway have the opposite effect. Transport processes and some metabolites (e.g., glycerol) have been omitted for clarity. CEPTE ethanolamine phosphotransferase, CEPTC choline phosphotransferase.
